POLR1F (Homo sapiens): relations recorded in Comparative Toxicogenomics Database
Gene-to-gene relations here were derived automatically, often by joining two papers through a shared chemical. They need not mean that one gene acts on the other.

POLR1F has its state changed by AQP7 [PMID 11972053, 32406909]; AQP9 [PMID 11972053, 19341753, 32406909]; AS3MT [PMID 28537708, 32406909]; CTSL [PMID 23968587, 32406909]; GSTO1 [PMID 16930657, 32406909]; PNP [PMID 12928150, 19248796, 32406909]; SLCO1B1 [PMID 16479312, 32406909].
POLR1F is affected by (-)-epigallocatechin 3-gallate [PMID 22079256]; 17beta-estradiol [PMID 31614463]; 4,4'-sulfonyldiphenol [PMID 31601247]; CGP 52608 [PMID 28238834]; Delta(9)-tetrahydrocannabinol [PMID 16597638, 29691375]; FR900359 [PMID 37730182]; Lactic Acid [PMID 30851411]; S-(1,2-dichlorovinyl)-L-cysteine [PMID 35811015]; aflatoxin B1 [PMID 27153756]; aflatoxin M1 [PMID 30928695]; all-trans-retinoic acid [PMID 33167477]; arsenite(3-) [PMID 32406909]; caffeine [PMID 35688186]; coumarin [PMID 35688186]; cylindrospermopsin [PMID 24921660]; dicrotophos [PMID 28302478]; disodium selenite [PMID 18175754]; doxorubicin [PMID 29803840]; lipopolysaccharide [PMID 35811015]; methyl methanesulfonate [PMID 23649840]; potassium chromate [PMID 22079256]; quercetin [PMID 35688186]; ribonucleotide; sodium arsenite [PMID 28589171]; testosterone [PMID 33359661].
POLR1F is affected by valproic acid [PMID 28001369, 29154799].
POLR1F is in a complex with G3BP1; RORA.